Possible Homo sapiens genes, matched automatically to the figure's text: NFKBIA, NFKB1, NFKB2, REL, RELA, RELB, SOCS1, IFNB1, IFNA1, IFNA2, IFNA4, IFNA5, IFNA7, IFNA8, IFNA17, IFNA6, IFNA10, IFNA13, IFNA14, IFNA16, IFNA21

Caption: Model for the regulatory role of miR-221 in HCMV infection. HCMV infection induces the downregulation of SOCS1 protein level through promoting the expression of miR-221. As a negative regulator, SOCS1 downregulation leads to the enhanced activation of NF-κB pathway upon HCMV infection. Activated NF-κB enter the nuclear and facilitates the transcription of type I IFN (IFNα and IFNβ), leading to the activation of downstream ISGs effectors. The releases of type I IFN and ISGs setup an inflammation in the HCMV infected cell, and establishes an antiviral state against HCMV.
Paper: microRNA-221 restricts human cytomegalovirus replication via promoting type I IFN production by targeting SOCS1/NF-κB pathway. Beizhan Yan, et al. Cell Cycle. 2019;18(22):3072-3084. PMC6816349, F9
Pathway figure: The regulatory role of miR-221 in HCMV infection
